Conjugated bile acid hydrolase (gene BSH, UniProt Q9KK62, HMDBP12666); also called Bile salt hydrolase, Chenodeoxycholoyltaurine hydrolase, Choloylglycine hydrolase, BSH

Organism: Bifidobacterium longum
EC: 2.3.1.-, 3.5.1.74, 3.5.1.24, 3.5.1.-
Specific function: Bile salt hydrolase that catalyzes the deconjugation of glycine- and taurine-linked bile salts, which occurs naturally in the intestines of humans, releasing amino acid residues and deconjugated bile salts (bile acids). Can hydrolyze the amid bond in all six major human bile salts, namely glycocholate (GCA), glycodeoxycholate (GDCA), glycochenodeoxycholate (GCDCA), taurocholate (TCA), taurodeoxycholate (TDCA) and taurochenodeoxycholate (TCDCA). Shows a slight preference for glycine-conjugated bile acids as substrates (PubMed:10831430, PubMed:16905539). Is totally inactive toward penicillin V (PubMed:16905539).
Domains: CBAH (PF02275)

Associated metabolites
Bile acid

Pathways
bile acid biosynthesis

Gene Ontology
Biological process: bile acid biosynthetic process
Cellular component: cell wall
Molecular function: chenodeoxycholoyltaurine hydrolase activity; choloylglycine hydrolase activity

References
PMID 10831430, PMID 16905539